Organism: Arabidopsis thaliana
Source: PlantGSEA

Genes (12):
ATGA2OX1, ATGA2OX3, CYP88A3, GA1, GA2, GA20OX1, GA20OX2, GA20OX3, GA3, GA3OX1, GA3OX2, KAO2

Set: KEGG_DITERPENOID_BIOSYNTHESIS
Diterpenoid biosynthesis
Collection: other
